Pathway figure: Application and recent advances in conventional biomarkers for the prognosis of papillary thyroid carcinoma
Paper: Application and recent advances in conventional biomarkers for the prognosis of papillary thyroid carcinoma. Muzi Li, et al. Front Oncol. 2025;15(NA). PMC12133868, F4
Possible Homo sapiens genes, matched automatically to the figure's text: PDXP, MAPK1, MAPK3, MAPK11, MAPK12, MAPK13, MAPK14, MAPK8, MAPK9, MAPK10, EPHB2, PIK3CA, PIK3CB, PIK3CD, PIK3CG, PIK3R3, PIK3R4, PIK3R5, PIK3R6, PIK3R1, PIK3R2, AKT1, AKT2, AKT3, BSG, CHEK1, TP53, TP63, TP73, MYO18B

Caption: The pathways, mechanisms, and clinical features of CD147 in PTC
